MNXR166729: flavonoid 4'-O-methyltransferase

Reaction: S-adenosyl-L-homocysteine (MNXM1102167) + H(+) (MNXM1) + a 4'-methoxyflavanone (MNXM742338) = S-adenosyl-L-methionine (MNXM1363767) + a 4'-hydroxyflavanone (MNXM742337)
Mass and charge balanced.
Compounds:
- S-adenosyl-L-homocysteine (MNXM1102167; chebi:57856), C14H20N6O5S, charge 0, SMILES NC1=NC=NC2=C1N=CN2[C@@H]1O[C@H](CSCC[C@H]([NH3+])C(=O)[O-])[C@@H](O)[C@H]1O
- H(+) (MNXM1; mnx:PROTON), H, charge 1, SMILES [H+]
- a 4'-methoxyflavanone (MNXM742338; chebi:140332), C16H5O3*9, charge 0, SMILES [*]C1=C([*])C2=C(C(=O)C([*])C(C3=C([*])C([*])=C(OC)C([*])=C3[*])O2)C([*])=C1[*]
- S-adenosyl-L-methionine (MNXM1363767; chebi:59789), C15H23N6O5S, charge 1, SMILES C[S+](CC[C@H]([NH3+])C(=O)[O-])C[C@H]1O[C@@H](N2C=NC3=C2N=CN=C3N)[C@H](O)[C@@H]1O
- a 4'-hydroxyflavanone (MNXM742337; chebi:140331), C15H3O3*9, charge 0, SMILES [*]C1=C([*])C2=C(C(=O)C([*])C(C3=C([*])C([*])=C(O)C([*])=C3[*])O2)C([*])=C1[*]
EC numbers: 2.1.1.231 (flavonoid 4'-O-methyltransferase)

The same reaction in each source database:
- Rhea 31743: a 4'-hydroxyflavanone + S-adenosyl-L-methionine = a 4'-methoxyflavanone + S-adenosyl-L-homocysteine + H(+)
